Organism: Streptococcus pneumoniae (strain ATCC 700669 / Spain 23F-1)

Sub-pathway: D-fructose 6-phosphate from N-acetylneuraminate
Step 5 of 5: Glucosamine-6-phosphate deaminase, gene nagB (SPN23F13800), UniProt B8ZKX4, EC 3.5.99.6
  alpha-D-glucosamine 6-phosphate + H2O = beta-D-fructose 6-phosphate + NH4(+) [RHEA:12172]
  Evidence for the pathway: by sequence model

Pathway: N-acetylneuraminate degradation (amino-sugar metabolism) in Streptococcus pneumoniae (strain ATCC 700669 / Spain 23F-1).
